Relations of Homo sapiens KRTAP20-3 in Comparative Toxicogenomics Database, through Pathway Commons

KRTAP20-3 is affected by benzo[a]pyrene [PMID 27901495]; bisphenol A [PMID 31601247]; fulvestrant [PMID 31601247]; pentanal [PMID 26079696].